Network: Arsenic to PI3K signaling pathway
KEGG network element N01355, Homo sapiens
Type: Env factor

Definition:
Arsenic -> EGFR -> PI3K -> PIP3 -> AKT -> MTOR -> S6K

Steps:
1) Arsenic (Arsenite, Sodium arsenite) activates EGFR.
2) EGFR activates PI3K (PIK3CA, PIK3CB, PIK3CD).
3) PI3K leads to PIP3 (Phosphatidylinositol-3, 4, 5-trisphosphate).
4) PIP3 activates AKT (AKT1, AKT2, AKT3).
5) AKT activates MTOR.
6) MTOR activates S6K (RPS6KB1, RPS6KB2).

Perturbants:
  C06697 (Arsenic)  Arsenite
  C11906 (Arsenic)  Sodium arsenite

Metabolites:
  Phosphatidylinositol-3,4,5-trisphosphate (C05981)

Genes:
  EGFR; epidermal growth factor receptor (GeneID 1956)
  PIK3CA; phosphatidylinositol-4,5-bisphosphate 3-kinase catalytic subunit alpha (GeneID 5290)
  PIK3CB; phosphatidylinositol-4,5-bisphosphate 3-kinase catalytic subunit beta (GeneID 5291)
  PIK3CD; phosphatidylinositol-4,5-bisphosphate 3-kinase catalytic subunit delta (GeneID 5293)
  AKT1; AKT serine/threonine kinase 1 (GeneID 207)
  AKT2; AKT serine/threonine kinase 2 (GeneID 208)
  AKT3; AKT serine/threonine kinase 3 (GeneID 10000)
  MTOR; mechanistic target of rapamycin kinase (GeneID 2475)
  RPS6KB1; ribosomal protein S6 kinase B1 (GeneID 6198)
  RPS6KB2; ribosomal protein S6 kinase B2 (GeneID 6199)

Network maps:
  PI3K signaling (cancer) (nt06214)

Pathways:
  Chemical carcinogenesis - receptor activation (hsa05207)

Diseases:
  Non-small cell lung cancer (H00014)
  Small cell lung cancer (H00013)

References:
  Chen QY and Costa M. PI3K/Akt/mTOR Signaling Pathway and the Biphasic Effect of Arsenic in Carcinogenesis. Mol Pharmacol 94:784-792 (2018) doi:10.1124/mol.118.112268
  Beezhold K et al. miR-190-mediated downregulation of PHLPP contributes to arsenic-induced Akt activation and carcinogenesis. Toxicol Sci 123:411-20 (2011) doi:10.1093/toxsci/kfr188
  Carpenter RL et al. Arsenite induces cell transformation by reactive oxygen species, AKT, ERK1/2, and p70S6K1. Biochem Biophys Res Commun 414:533-8 (2011) doi:10.1016/j.bbrc.2011.09.102
